Pathway figure: Protein-protein interaction in the PI3K-AKT signalling pathway and ECM-receptor interactions
Paper: Generation of VEGF knock-in Cashmere goat via the CRISPR/Cas9 system. Xiao Hu, et al. Int J Biol Sci. 2021;17(4):1026-1040. PMC8040296, Figure 8
Text mining of the figure suggests these Homo sapiens genes: OSMR, SGK1, PDGFC, F2R, GNB4, IL2RA, LPAR1, TNC, PIK3CG, FGF23, COL1A1, PGF, AKT3, PDGFRA, EN1, VEGFA, THBS1, PDGFRB, FLT1, IL6, VWF, FGF5, ITGA2B, ITGA11, COL1A2, LAMC3, LAMC1, COL4A2, ITGA5, THBS2, THBS4, THBS3

Caption: Protein-protein interaction in the PI3K-AKT signalling pathway and ECM-receptor interactions. A. ECM-receptor interaction pathway was adapted from KEGG; the red box indicates the upregulated genes. B. Protein-protein interaction network of genes enriched in the PI3K-AKT signalling pathway and ECM-receptor interactions. The core proteins were FN1, VEGFA, COL1A1, IL6, CD4, and PDGFRB.
